A lipid-related gene of Arabidopsis thaliana (LIPID MAPS Proteome Database).

Summary: Calossin-like protein required for polar auxin transport
Disruption Phenotype: Altered expression of light-regulated genes; overexpression of CAB (photosystem II type I chlorophyll a/b- binding proteins) genes in the dark (e.g. CAB1 and CAB3). Reduced auxin transport. Under long-day growth conditions (18 hr light/6 hr dark), reduced apical dominance in mature plants. Reduced plant growth under both short-day (9 hr light/15 hr dark) and long-day conditions resulting in shorter plants. Strong deficience in lateral root production. Reduced cell elongation in siliques, pedicels, roots, and the inflorescence leading to a compact rosette, more secondary corymb-like inflorescence, and small seeds. Delayed flowering. Reduced sensitivity to auxin transport inhibitors N-1-naphthylphthalamic acid (NPA), 2-carboxyphenyl-3- phenylpropane-l,2-dione (CPD), and methyl-2-chloro-9- hydroxyfluorene-9-carboxylate (CFM). Organ-specific defect in response to cytokinins, ethylene and gibberellic acid (GA). Increased expression of auxin transporters PIN1 and PIN6. Reduced growth-promotion and lateral root development stimulation mediated by the fungus T.virens. {ECO:0000269 PubMed:11485992, ECO:0000269 PubMed:12834402, ECO:0000269 PubMed:15634200, ECO:0000269 PubMed:15681664, ECO:0000269 PubMed:17652113, ECO:0000269 PubMed:19176721, ECO:0000269 PubMed:8314087, ECO:0000269 PubMed:9165751, ECO:0000269 PubMed:9390435}.
Function: Required for auxin efflux and polar auxin transport (PAT) influencing auxin-mediated developmental responses (e.g. cell elongation, apical dominance, lateral root production, inflorescence architecture, general growth and development). Controls the elongation of the pedicels and stem internodes through auxin action. Involved in the expression modulation of light-regulated genes. Represses CAB1 and CAB3 genes expression in etiolated seedlings. Confers sensitivity to the auxin transport inhibitors N-1-naphthylphthalamic acid (NPA), 2-carboxyphenyl-3- phenylpropane-l,2-dione (CPD), and methyl-2-chloro-9- hydroxyfluorene-9-carboxylate (CFM). Influences the polarized subcellular distribution of the auxin transporter PIN1 in response to auxin transport inhibitors. Plays a role in the regulation of responses to phytohormones such as auxin, cytokinins, ethylene and gibberellic acid (GA), particularly during light-mediated stimuli (e.g. shade ovoidance, etiolation). Required for pericycle cell activation to form lateral root primordia (LRP) in both high and low phosphate P conditions. Necessary for the plant-growth promotion and lateral root development mediated by the fungus Trichoderma virens. {ECO:0000269 PubMed:11485992, ECO:0000269 PubMed:12834402, ECO:0000269 PubMed:15634200, ECO:0000269 PubMed:15681664, ECO:0000269 PubMed:17652113, ECO:0000269 PubMed:19176721, ECO:0000269 PubMed:8314087, ECO:0000269 PubMed:9165751, ECO:0000269 PubMed:9390435}.
Similarity: Belongs to the UBR4 family. {ECO:0000305}.
Similarity: Contains 1 MYND-type zinc finger. {ECO:0000305}.
Similarity: Contains 1 UBR-type zinc finger. {ECO:0000255 PROSITE- ProRule:PRU00508}.
Similarity: Contains 1 ZZ-type zinc finger. {ECO:0000255 PROSITE- ProRule:PRU00228}.
Subcellular Location: Membrane {ECO:0000305}; Multi-pass membrane protein {ECO:0000305}.
Tissue Specificity: Constitutively expressed in roots, rosette leaves, inflorescence stems, and flowers. Present in inflorescence meristems, floral meristems and vascular tissues. {ECO:0000269 PubMed:11485992, ECO:0000269 PubMed:17652113}.
GO function: ubiquitin-protein transferase activity (IEA); zinc ion binding (IEA)
GO process: auxin polar transport (IDA); auxin-activated signaling pathway (IEA); inflorescence morphogenesis (IMP); lateral root formation (IMP); photomorphogenesis (IMP); response to auxin (IMP); response to fungus (IMP); root development (IMP); unidimensional cell growth (IMP)
GO component: cytosol (IDA); integral component of membrane (IEA); membrane (IDA); plasmodesma (IDA)

The entry described above is BIG, auxin transport protein BIG (Arabidopsis thaliana).